fipronil
Danio rerio, Comparative Toxicogenomics Database, MeSH C082360

Fipronil results in increased expression of mRNA:
- aamp, aanat2, abcf1, abhd2b, abi3a, abi3bpb, acbd3, acin1a, acin1b, acta2, adamts10, adamts15a, adcy2b, add1, adgb, adra2c, adtrp1, aggf1, agpat2, ahi1, ak5, akap17a, aldocb, alpl, angptl7, ankzf1, anp32a, ap2b1, apc, aplp2, arf5, arfgap2, arfip2b, arhgap1, arhgap24, arhgap32a, arhgap45a, arhgap46a, arhgef1, arl13b, arl14, arpp21, arsib, aspn, atf6, atf7a, atosa, atp2b1a, atp2b2, atp5meb, atp6v0b, avil, axin2, b3galt2, bace1, bap1, basp1, baxa, baz1a, baz2ba, bbs10, bbs7, bcap29, bcat2, bcl7a, bdnf, bfb, bin2b, bin3, bms1, bnip2, brd2a, brd9, brip1, bub1bb, c2cd2, c6.2, cacna1sa, calb2a, calca, calr, calr3a, camk2n2a, camsap1a, cars1, cart2, casq1a, cav1, cavin1b, cbx1a, cbx1b, cbx7a, ccar1, ccbe1, ccdc187, ccdc47, ccdc86, ccdc9, ccl34a.4, ccn1l1, ccn1l2, ccnl1a, cct4, cd2ap, cd2bp2, cdc14b, cdc37, cdc73, cdh6, cdk8, cdkn1bb, cebpz, cep104, cep135, cfap45, cfb, cfdp1, cfl1, cgnl1, ch25h, chaf1a, chchd6a, chd1, chd4a, chd4b, chd5, chd7, chga, chtf18, cipcb, cirsr, cirbpa, cisha, cldnk, clptm1l, clpxb, clstn1, clu, cnot3a, cnpy3, cnrip1a, cntn4, col10a1a, col23a1a, col5a3b, coq10a, coro6, cpe, cplx2a, cpsf1 (PMID 32977147)
- cracr2b, crebbpb, crebrf, crim1, crip1, csk, csnk1g2b, csnk2a1, ctdspl2b, cthrc1a, cttnbp2, cwc22, cxcl12a, cxcl12b, cxcl20, cxxc1a, cxxc5a, cyfip1, cyp24a1, daam1b, dacha, dbnlb, dcaf13, dctn1a, ddx10, ddx21, ddx24, ddx3xb, ddx42, ddx46, dedd, desma, dgcr8, dgki, dhx29, dhx37, dhx9, dkc1, dlgap3, dnaja2a, dnajb1a, dnajc1, dnajc5ab, dnmt1, doc2g, dock1, drc11, drc4, dtnbp1a, dync1i2a, dysf, ebna1bp2, ecd, eeig1b, efnb2b, ehd4, ehmt1b, eif2s2, eif3jb, eif4e1c, eif4e2, eif4g1a, eif5, elf2b, emilin1a, enpp6, epc1b, epha6, ercc5, ern1, esf1, etnk1, etnk2, etv4, etv6, ewsr1b, exoc3l2b, exoc6b, exoc8, ext1c, ezh2, ezra, ezrb, f2r, f3b, fa2h, fam114a1, fam114a2, fam133b, fam168b, sack1hb, tslig3b, fbl, fbln1, fbxo38, fbxo40.2, fez2b, fhip2b, fhl2a, filip1l, flot1b, fn1b, fosab, fosb, fosl2, fstl1b, fstl5, fto, ftr81, ftr97, ftsj3, furina, g3bp2b, galnt9, galntl6, gapdh, gapdhs, gar1, gas2l2, gclc, gfpt2, ggnbp2, gigyf2, gimapl, ginm1, gle1, glod5, gmps, gnai2a, gnai2b, gnptab, gnrh2, gnrh3, golga1, gpkow, gpr22a, gps1, gramd1a, grem2b, grin1a, grna.2, gsna, gtf2a2, gtf2f1, hbegfa, hbegfb, hbp1, hbs1l, hcls1, hdgfl2 (PMID 32977147)
- hectd1, hells, hist2h3c, hmgb2a, hmgn7, hmgxb4a, hmgxb4b, hmmr, hnrnpa1a, hnrnpa1b, hnrnpca, hnrnpub, homer2, hoxa11b, hoxc8a, hoxd3a, hspa1b, hspb11, hspb8, hspb9, hspd1, hunk, huwe1, hyou1, ifng1, ift74, igf2bp3, igfbp1a, igsf9b, il13ra1, ilf3a, ilf3b, incenp, ing1, ing5a, ino80, ino80b, inpp4b, ippk, irf10, irf1b, irf2b, irf9, irg1l, irx5b, itsn2b, ivns1abpa, jdp2b, junbb, kank3, kansl2, kcnip3a, kctd12.2, kctd13, kdm4b, kdm5c, kera, khdrbs2, kif19, kif3a, kif4, kif5aa, kirrel3a, kirrel2, kitlga, klf7a, klhdc3, klhdc4, kmt5c, kpnb1, ktn1, ldlra, leo1, lepa, lepb, lgals2a, limch1b, lmod2a, lnx1, loxl2a, lrfn5b, lrrc47, lrrc51, lrrc59, lsm12b, lsm14ab, ltv1, luc7l3, lyrm4a, mab21l2, macrod2, map2k6, map7d3, mapk13, mapkapk2a, mapkapk3, mast2, matr3l1.2, mavs, mbd1b, med1, mef2d, mfn1b, mgat1b, mgp, mhc1zea, mia3, mib2, mical3a, mid1ip1b, mlec, mmrn2a, morc3a, mphosph8, mpp1, mpripb, mrgbp, ms4a17a.11, ms4a17a.2, ms4a17a.4, msl2a, msna, mta3, mtbp, mtdha, mtdhb, mtf2, mthfd2l, mtmr8, mtrr, mustn1b, mvp, mxi1, mybbp1a, myca, mych, myh7l, myh9a, myhc4, myhz1.2, mynn, myoz3a, myt1la, naa15b, nbeaa, nucleolin, ndnl2, ndrg4, coxfa4a, coxfa4b (PMID 32977147)
- neflb, nefma, nell2a, neo1a, neu3.5, neurod6a, nfasca, nfil3, niban2b, ninl, nitr1c, nmi, nmrk2, nolc1, nop56, nop58, npm1a, nptx1l, nrbp2a, nrcama, nrg2b, nrxn2b, nsg2, nub1, nucks1a, nucks1b, nuf2, nxnl2, oaz2a, ocrl, odad1, odad3, odf2b, ogfr2, olfck1, olfm1b, olfm2a, opa3, or70a16, orai1b, osbp2a, osbpl6, otop2, otub1a, otud5a, oxt, p3h1, p4ha1a, pabpc1b, pabpc4, paf1, palm2akap2, paqr3a, pard3ab, pax2a, pbx1a, pcdh2a39, pcsk2, pcsk5b, pde10a, pdia3, pdlim3b, pdp2, peli3, pelp1, pet117, pfdn2, pfn2a, pgam1b, phactr2, phf11, phf3, picalma, pik3r1, pitx2, pitx3, pkma, plekha1a, plekha7a, plppr1, plxna3, pmchl, pnisr, pno1, polb, pold3, polr1f, pou3f2b, ppdpfb, ppid, ppil4, ppm1g, ppp1r37, ppp1r3ca, prelid3b, prkacbb, prom1b, prpf3, prpf38b, prrg3, ptena, ptenb, pth1a, pth1b, ptmab, ptn, ptpn2b, ptpn3, ptprz1b, puraa, pvalb6, pvalb7, pwwp2b, pygo2, pyya, rab35a, rab39bb, rad51ap1, radil, rangap1b, rap1ab, rasgef1bb, rasgrf2b, rassf2a, rbm17, rbm19, rbm24a, rbm39a, rbp1.1, rcbtb2, rdh8a, rel, rela, relb, rgs12b, rgs3a, rgs7a, rhbdf1a, rhoaa, rhoab, rhot1a, ribc1, riok3, ripply2, rn7sk, rnd1a, rnd1b, rnf40, robo1, robo3 (PMID 32977147)
- rock2b, rpap3, rpl15, rpl35a, rpl39, rpl6, rplp2a, rprma, rps13, rps16, rps18, rps28, rrad, rrbp1a, rrs1, rspo3, rsrc2, rtf1, rtn1a, rtn1b, rtn4b, rtn4r, rxfp1, rybpa, s100a1, s100u, sart1, sart3, sat1a.1, sc5d, scaf1, scg2b, schip1, sema3aa, sema6a, senp1, serinc1, serpinh1a, setd5, sfpq, sfxn1, sh2d3cb, shq1, shroom3, shroom4, shrprbck1r, sik3, sin3aa, skia, slc13a3, slc16a3b, slc16a9a, slc1a1, slc2a15a, slc35a3a, slc35g2b, slc38a10, slc38a4, slc3a2b, slit3, smad3a, smarca4a, smarca5, smarcc1a, smc2, smc4, smc5, ppp4r3a, smyhc1, snap25b, sncgb, snw1, snx11, snx22, socs1a, socs3a, socs3b, sowahcb, sox8b, sp5a, spag9a, sparcl1, spina, spon2b, srek1ip1, srp72, srrm1, srrm2, srrt, sst1.1, stard8, stat3, stau1, stim1a, stmn2a, strn3, stxbp1a, supt16h, supt6h, svila, swap70b, syap1, sypb, sypl2b, sytl1, szrd1, taf15, taf2, taf3, taf5, tatdn2, tbc1d13, tbcb, tbl1x, tbx2a, tbx3a, tcap, tcf7l2, tchp, thap7, thbs1a, thoc2, thrap3a, thrap3b, thsd7aa, thumpd1, timm23a, timp2b, tlcd4a, tle2c, tlk1a, tlk1b, tlk2, tln1, tln2a, tmeff1b, tmeff2a, tmem198aa, tmem203, tmem208, tmem222b, tmem97, tmpoa, tnfrsf1a, tnfrsf21, tnika, tnni4a, tnnt3b, top1a, top2a (PMID 32977147)
- top2b, tpk2, tpm3, tpra, tprb, trim109, trim33, trim45, trip10a, tspan3a, tssc4, ttc13, ttr, tuba2, tubb4bb, tubb5, tuft1a, tuft1b, txlna, txlng, u2af2a, u2surp, uba2, ubap2a, ubap2l, ube2d2, ube2l3b, ube2q2, ube2z, ubfd1, ubn2b, ubtf, ubtfl, ubxn1, ufm1, uggt2, ugt8, unc119b, unc13d, upf3b, upp1, urp2, uso1, usp22, usp7, vaspb, vgll2b, vim, vps37bb, vps52, waca, wapla, wdr21, wdr33, wnt3, xbp1, xkr7a, xpc, ywhaqa, zbtb33, zc3h18, zcchc17, zcrb1, zfhx2, zfpm2a, zfr2, zmp:0000001167, zmynd11, znf148, znf292a, znf296, znf576.2, znf609a, znf687a, znrf1, zrsr2, zzz3 (PMID 32977147)
- actc2, alas2, bag3, dio3b, flnca, hbae3, hbbe1.1, hbbe1.3, hif1al, mybpc2b, npas4a, pck1, tnnt2c, tppp3, vgf, xirp1 (PMID 34748799)
- cyb561d2 (PMID 27267425)

Fipronil results in decreased expression of mRNA:
- aars1, abcc8, abcg2a, abhd12, acta1b, actb2, acvr1ba, adam10a, adgrl3.1, adipoqa, adipor1a, adka, adrb2b, adss1, ago1, ahcyl1, aifm4, ak4, akap1b, alad, alcamb, aldh18a1, amotl2b, ankk1, ankle2, ankra2, ankrd1b, anks3, anln, anxa1d, anxa5b, ap2a1, ap2m1a, apcdd1l, appb, aqp4, araf, arhgef3l, arid3b, asb2a.1, ascl1a, atf4a, atoh1a, atoh1b, atoh7, atp1a1a.1, atp1a3b, atp2a1, atp2a1l, atp5f1b, atp5f1c, atp5f1a, atp5mc1, atp6ap1b, atp6v1b2a, atp8b3, atxn2l, atxn7l2a, azin1b, bag5, bcl11ab, bcl2l1, bgnb, blm, bmi1a, bmpr1ab, bora, brd3a, brd8b, btf3l4, bub1, c1qb, calua, carmil2, casp6a, casp6b.1, casp8, ccdc106a, ccdc120b, cckbra, ccnc, ccndbp1, ccne2, cct5, cdc42ep2, cdc42ep4a, cdca5, cdk12, cdk14, cenpe, cenpn, cep55l, cep57l1, cep63, cep76, cers3a, chad, chd8, chico, chrnb1, chrnb1l, chst12a, chsy3, ckap2l, ckmt2b, clcc1, clic1, clk4b, cln6a, cltca, cmn, cnmd, cnot1, cnpy1, col1a1a, col28a2a, col2a1a, col2a1b, col5a2a, col9a1b, copg2, coq6, cox5ba, cpt2, crabp2a, creb1a, crkl, cs, cst3, ctdspl2a, ctnnd1, ctsc, cul1b, cyp19a1a, cyp2u1, cyp2v1, dbx1a, dbx1b, dcaf5, dclk2a, ddt, ddx5, decr2, depdc1, depdc5, dla, dlb, dld, dmrt2b, dmtf1 (PMID 32977147)
- dtnba, dusp1, edc3, edn2, eef1a1l1, eef2b, eif3ea, ek1, elk4, eloa, elovl1b, elovl7b, enc3, entpd5b, eomesa, ephx2, esrp1, etaa1a, ets1, etv5a, evx1, exo5, exoc3l1, exoc7, ext1a, fam135a, fastkd2, fbp2, fbxo40.1, fbxo5, fgf4, fgf6a, fgfr2, fgfr4, flrt3, fnip1, foxd3, foxk2a, fstl1a, fth1a, fzd10, fzd3a, g2e3, g3bp1, gabpb2b, gadd45gb.1, galnt14, galnt2, gas1a, gatad2ab, gcna, gdf10a, gga1, ggt5a, ghdc, gid8b, gjc4b, gli1, gli2a, glmna, glrbb, gna13b, gnal2, gpm6bb, gpnmb, gsk3ab, gtf2a1, gtse1, gxylt1b, haus3, haus6, hcfc1a, hdac3, her13, her4.1, her4.4, her4.5, herc3, hes2.2, hes6, hey1, hif1aa, hmbsb, hmgcrb, hoxa4a, hoxb10a, hoxb1a, hoxb1b, hoxc1a, hoxd10a, hoxd4a, hpca, hprt1l, hspa8, idh3a, ift20, igfbp2b, insra, insyn1, isg20l2, itgae.1, itgb1b, jpt2, kank1b, kars1, kat5a, kat6b, kat8, kcnh6a, kdm2ab, kdm7ab, kif23, kifc1, klhl38a, kmt2e, kmt5ab, knstrn, kpna2, krit1, krt1-19e, krt15, krt4, krt5, las1l, lfng, lgals3bp.3, lhx1b, limk2, lin28ab, lmbrd1, loxl3a, lrp12, lrp1ab, lrrc15, lrrfip2, lrrn1, lsp1b, maco1b, mad1l1, map3k5, map7d1b, mark2a, matn3a, mbtps1, mdh1aa, med8, melk, mfhas1, mgst1.1, micu1 (PMID 32977147)
- mier1a, mkln1, mknk2b, mllt3, mocos, mogs, morf4l1, mpped2a, mrpl37, mtmr2, mtor, mtus1b, mus81, myb, mybphb, myef2, myf5, mylz3, mymk, myo1b, myoc, myom2b, myoz1b, myoz2b, ncapg2, ncaph2, ncf1, ncf2, ncoa5, ndc80, ndfip1, ndufa9a, neil3, nek2, nelfb, net1, neurog1, nf2a, nfrkb, noxo1b, nprl2, nr2c1, nrarpa, nrp2b, ntn4, nutf2, nxpe3, ofd1, olig3, opn3, otx2b, pa2g4a, pabpn1, pacs1a, pafah1b2, paox1, pard6gb, parp1, patl1, pbx2, pbx4, pcolceb, pdia2, pdlim5a, pdp1, perp, pgam2, pgrmc1, phaf1, phc1, phc2a, phf12a, phf12b, phtf1, phykpl, pi4kb, pik3c3, pik3r3b, pip4p2, pip5kl1, pks1, plk1, plk2b, plp1a, pmp22b, pms2, pnrc2, pofut3, ppa2, ppp2r1ba, ppp2r5ea, ppp4r2b, ppt2a.4, prcp, PRDM8, prkcaa, prkcbp1l, prkceb, prox1a, prox2, prpf8, ptbp1a, ptbp2a, ptf1a, ptp4a2b, pus7l, rab5aa, rabgap1, rad17, radx, rai14, rap2c, rarab, rbl1, rbm14a, rbm39b, rbm47, rbm8a, rbpja, rcn1, rcor2, rdh8b, rexo1, rfx2, rgmd, rhbg, rif1, rimkla, rpe65b, rpe65c, rpl5b, rplp0, rps6ka3b, rps6kb1b, rpsa, rragd, rrm2, rtca, sall3b, samd7, sar1ab, saraf, sbk3, scfd1, scrt2, sdc2, sdhaf2, sema6d, serinc4, serinc5 (PMID 32977147)
- seta, sh2d3ca, sh3gl3b, sh3rf1, shoc2, ska1, slc10a4, slc25a11, slc25a5, slc26a1, slc27a1a, slc2a8, slc43a1b, smad1, smad5, smad6a, smad6b, smarcb1b, snx1a, snx29, snx3, snx9b, sort1b, sos2, sox11b, sox9b, sparc, spc25, spg11, sphk1, spra, sptlc3, srek1, srsf2a, srsf6b, ssr1, st3gal3a, stambpa, stk25b, stmn1a, stn1, sulf1, susd6, suv39h1b, syne2a, tab2, tacc3, tcf12, tcf25, tead1a, tefa, tent2, tfcp2, thap3, thop1, tiam1a, tle2a, tmem26a, tnfaip8l2a, tnn, tnni2a.4, tp53inp2a, tpd52, tpma, trabd2b, trap1, trim35-13, trim36, trim8b, trmt2a, tspan14, txndc5, tyw1, ubald1a, ubap2b, ubc, ube2e2, ube4b, ugt1b7, unm_sa1261, usp43b, vcp, vps35, vps37a, washc5, wdr1, wnt11f2, xdh, xpr1b, xrcc1, xylt2, yaf2, yod1, zdhhc13, zic6, zmat1, zmpste24, zmym2, znf143a, znf207a, znf280d, znf598 (PMID 32977147)
- actn2b, bmp7a, bmp8a, myh7bb, rac1b (PMID 28536466)
- acte1, bco2l, fabp6 (PMID 34748799)
- dre-mir-216b, mir499a (PMID 27267425)

Fipronil affects the expression of mRNA:
- acad9, aspm, cbx2, ccni, cdk11b, chfr, col1a1b, col9a3, cyld, ddx23, dek, drll.2, eef1g, ell2, epn1a, erlin2, foxa, hdlbpb, her8a, hnrnph3, hp1bp3, jph1b, klf13, kmt2a, meis3, pou3f1, rbm25b, rpl13, rtkn2, ryr1b, sc:d189, sin3b, sinhcafl, slc40a1, snrnp70, sptan1, tgif1, tpm4a, ube2h, vgll4b (PMID 32977147)

Fipronil results in increased methylation of gene:
- acap1, acta2, acvr2ba, adora2aa, arr3a, birc7, bmp7a, chp1, cldnk, comp, csf1ra, cxcr4b, dnm1l, erbb3a, fgfr3, fzd6, gli1, hsp70l, il2rb, inhbab, kitb, map3k22, mcm5, ndr1, pals1a, parvg, ppp2r2ca, prickle1a, rapgef1b, sh3gl1a, tgfb2 (PMID 28536466)

Fipronil results in increased expression of protein:
- cyb561d2 (PMID 27267425)

Interactions in context:
- [Caffeine co-treated with carbendazim co-treated with 2-hydroxyatrazine co-treated with Diuron co-treated with Malathion co-treated with Estradiol Congeners co-treated with bisphenol A co-treated with fipronil co-treated with Triclosan] results in decreased expression of CAT mRNA (PMID 29960196)
- [Caffeine co-treated with carbendazim co-treated with 2-hydroxyatrazine co-treated with Diuron co-treated with Malathion co-treated with Estradiol Congeners co-treated with bisphenol A co-treated with fipronil co-treated with Triclosan] results in increased expression of CYP19A1B mRNA (PMID 29960196)
- [Caffeine co-treated with carbendazim co-treated with 2-hydroxyatrazine co-treated with Diuron co-treated with Malathion co-treated with Estradiol Congeners co-treated with bisphenol A co-treated with fipronil co-treated with Triclosan] results in increased expression of CYP1A mRNA (PMID 29960196)

Effects on cell and tissue processes:
- fipronil affects developmental process, in Brain (PMID 32977147)
- fipronil affects developmental process, in Jaw (PMID 32977147)
- fipronil affects developmental process, in Eye (PMID 32977147)
- fipronil affects developmental process, in Ear (PMID 32977147)
- fipronil results in increased DNA hypermethylation, in Tissues (PMID 28536466)
